Regulation of Primary Metabolic Pathways in Oyster Mushroom Mycelia Induced by Blue Light Stimulation: Accumulation of Shikimic Acid
Regulation of Primary Metabolic Pathways in Oyster Mushroom Mycelia Induced by Blue Light Stimulation: Accumulation of Shikimic Acid. Masanobu Kojima, et al. Sci Rep. 2015;5:8630. PMC4342562, Figure 3

Condensation of PEP and E4P, which are synthesized in the glycolysis and pentose phosphate pathways, respectively, is catalyzed by DAHPS (EC2.5.1.54), a rate-determining enzyme in the shikimic acid pathway.

Automatic matches of the figure's words to Homo sapiens gene names (unchecked): TYRP1, TYR, PAEP
